Jak1: innate immunity interactions
Curated in InnateDB. Organism: Mus musculus.

- Il13ra1 physically associates with Jak1 (physical association). coimmunoprecipitation, PMID 10409622
- Jak1 phosphorylates Il13ra1 (phosphorylation reaction; Il13ra1 as enzyme target, Jak1 as enzyme). protein kinase assay, PMID 10409622